1,2-diacylglycero-3-phospho-(1'-glycerol)
=========================================

SwissLipids class SLM:000055215.
Abbreviation: PG
Synonyms: Phosphatidylglycerol
Parent class: Glycerophosphoglycerols
Formula: C8H12O10PR2
SMILES: OCC(O)COP([O-])(=O)OCC(COC([*])=O)OC([*])=O
ChEBI: CHEBI:60523
Subclasses: 1,2-diacyl-sn-glycero-3-phospho-(1'-sn-glycerol)
Lipid structures in the class: 6556